Target: TRNAU1AP
Organism: Homo sapiens
Identifier: Q9NX07
Protein name: tRNA selenocysteine 1-associated protein 1

Regulation collected from pathway and interaction resources:
1. Signalling regulators without a cited paper, each activates TRNAU1AP: BMX [Wang]

Intercellular roles and location: intracellular